C1orf109: innate immunity interactions
Curated in InnateDB. Organism: Homo sapiens.

- AES interacts with C1orf109 (physical association). two hybrid, PMID 25416956